TamI, Cytochrome P450 (MITE MITE0000242; uniprot D3Y1J3, genpept ADC79647.1)

Organism: Streptomyces sp. 307-9
Cluster: tirandamycin (MIBiG BGC0001052)
Cofactors: Heme, Fe
Auxiliary enzymes: TamL (Flavoprotein monooxygenase)
Works in tandem with TamL in tirandamycin biosynthesis in a oxygenation-oxidation-oxygenation cascade. However, TamI can also produce mature tirandamycin C, albeit in an less effective fashion.

Reaction 1: hydroxylation. Hydroxylation of tirandamycin C as first tailoring step in the tirandamycin pathway. TamI oxygenation requires a specific sequence of oxygenations, showing high substrate specificity.
  CC1=CCC2OC1(C)OC(C(C)/C=C(C)/C=C/C(O)=C1/C(=O)CNC1=O)C2C => CC(C=CC(O)=C1C(=O)CNC1=O)=CC(C)C1OC2(C)OC(C(O)C=C2C)C1C (Hydroxylation of tirandamycin C to tirandamycin E.) [intermediate]
  reaction SMARTS: [#8:1]1-[#6:3]2(-[#8:9]-[#6:10](-[#6:13](-[#6:15]=[#6:16](-[#6:18])-[#6:17]=[#6:19]-[#6:20](=[#6:22]3-[#6:27](=[#8:28])-[#7:26]-[#6:25]-[#6:23]-3=[#8:24])-[#8:21])-[#6:14])-[#6:11](-[#6:2]-1-[#6:8]-[#6:6]=[#6:5]-2-[#6:7])-[#6:12])-[#6:4]>>[#8:1]1-[#6:3]2(-[#8:9]-[#6:10](-[#6:13](-[#6:15]=[#6:16](-[#6:18])-[#6:17]=[#6:19]-[#6:20](=[#6:22]3-[#6:27](=[#8:28])-[#7:26]-[#6:25]-[#6:23]-3=[#8:24])-[#8:21])-[#6:14])-[#6:11](-[#6:2]-1-[#6:8](-[#8])-[#6:6]=[#6:5]-2-[#6:7])-[#6:12])-[#6:4]
  evidence: Heterologous expression, In vitro assay, Knock-out studies, Site-directed mutagenesis; doi:10.1038/nchem.1087
Reaction 2: hydroxylation. Hydroxylation of tirandamycin E as second tailoring step in the tirandamycin pathway, via the TamL-independent route with spontaneous dehydration.
  CC(C=CC(O)=C1C(=O)CNC1=O)=CC(C)C1OC2(C)OC(C(O)C=C2C)C1C => CC(C=CC(O)=C1C(=O)CNC1=O)=CC(C)C1OC2(C)OC(C(=O)C=C2C)C1C (Hydroxylation of tirandamycin E to tirandamycin D.) [intermediate]
  reaction SMARTS: [#8:1]1-[#6:3]2(-[#8:9]-[#6:10](-[#6:13](-[#6:15]=[#6:16](-[#6:18])-[#6:17]=[#6:19]-[#6:20](=[#6:22]3-[#6:27](=[#8:28])-[#7:26]-[#6:25]-[#6:23]-3=[#8:24])-[#8:21])-[#6:14])-[#6:11](-[#6:2]-1-[#6:8](-[#8])-[#6:6]=[#6:5]-2-[#6:7])-[#6:12])-[#6:4]>>[#8:1]1-[#6:3]2(-[#8:9]-[#6:10](-[#6:13](-[#6:15]=[#6:16](-[#6:18])-[#6:17]=[#6:19]-[#6:20](=[#6:22]3-[#6:27](=[#8:28])-[#7:26]-[#6:25]-[#6:23]-3=[#8:24])-[#8:21])-[#6:14])-[#6:11](-[#6:2]-1-[#6:8](=[#8])-[#6:6]=[#6:5]-2-[#6:7])-[#6:12])-[#6:4]
  evidence: Heterologous expression, In vitro assay, Knock-out studies; doi:10.1038/nchem.1087
Reaction 3: other. Epoxidation of tirandamycin D as third tailoring step in the tirandamycin pathway.
  CC(C=CC(O)=C1C(=O)CNC1=O)=CC(C)C1OC2(C)OC(C(=O)C=C2C)C1C => CC(C=CC(O)=C1C(=O)CNC1=O)=CC(C)C1OC2(C)OC(C(=O)C3OC32C)C1C (Epoxidation of tirandamycin D to tirandamycin A.) [intermediate]
  reaction SMARTS: [#8:1]1-[#6:3]2(-[#8:9]-[#6:10](-[#6:13](-[#6:15]=[#6:16](-[#6:18])-[#6:17]=[#6:19]-[#6:20](=[#6:22]3-[#6:27](=[#8:28])-[#7:26]-[#6:25]-[#6:23]-3=[#8:24])-[#8:21])-[#6:14])-[#6:11](-[#6:2]-1-[#6:8](=[#8:50])-[#6:6]=[#6:5]-2-[#6:7])-[#6:12])-[#6:4]>>[#8:1]1-[#6:3]2(-[#8:9]-[#6:10](-[#6:13](-[#6:15]=[#6:16](-[#6:18])-[#6:17]=[#6:19]-[#6:20](=[#6:22]3-[#6:27](=[#8:28])-[#7:26]-[#6:25]-[#6:23]-3=[#8:24])-[#8:21])-[#6:14])-[#6:11](-[#6:2]-1-[#6:8](=[#8:50])-[#6:6]1-[#8]-[#6:5]-2-1-[#6:7])-[#6:12])-[#6:4]
  evidence: Heterologous expression, In vitro assay, Knock-out studies; doi:10.1038/nchem.1087
Reaction 4: hydroxylation. Hydroxylation of tirandamycin A as forth tailoring step in the tirandamycin pathway.
  CC(C=CC(O)=C1C(=O)CNC1=O)=CC(C)C1OC2(C)OC(C(=O)C3OC32C)C1C => CC(C=CC(O)=C1C(=O)CNC1=O)=CC(C)C1OC2(C)OC(C(=O)C3OC32CO)C1C (Hydroxylation of tirandamycin A to the mature tirandamycin B.)
  reaction SMARTS: [#8:1]1-[#6:3]2(-[#8:9]-[#6:10](-[#6:13](-[#6:15]=[#6:16](-[#6:18])-[#6:17]=[#6:19]-[#6:20](=[#6:22]3-[#6:27](=[#8:28])-[#7:26]-[#6:25]-[#6:23]-3=[#8:24])-[#8:21])-[#6:14])-[#6:11](-[#6:2]-1-[#6:8](=[#8:50])-[#6:6]1-[#8:51]-[#6:5]-2-1-[#6:7])-[#6:12])-[#6:4]>>[#8:1]1-[#6:3]2(-[#8:9]-[#6:10](-[#6:13](-[#6:15]=[#6:16](-[#6:18])-[#6:17]=[#6:19]-[#6:20](=[#6:22]3-[#6:27](=[#8:28])-[#7:26]-[#6:25]-[#6:23]-3=[#8:24])-[#8:21])-[#6:14])-[#6:11](-[#6:2]-1-[#6:8](=[#8:50])-[#6:6]1-[#8:51]-[#6:5]-2-1-[#6:7]-[#8])-[#6:12])-[#6:4]
  evidence: Heterologous expression, In vitro assay, Knock-out studies; doi:10.1038/nchem.1087

References: doi:10.1002/cbic.200900658, doi:10.1038/nchem.1087, doi:10.1021/np9005597